EC 1.13.11.75, all-trans-8'-apo-beta-carotenal 15,15'-oxygenase (SABIO-RK enzyme)
Other names: all-trans-8'-apo-beta-carotenal:oxygen 15,15'-oxidoreductase (bond-cleaving); Diox1; ACO; 8'-apo-beta-carotenal 15,15'-oxygenase
Class: Oxidoreductases > Acting on single donors with incorporation of molecular oxygen > With incorporation of two atoms of oxygen

Reactions measured:
- O2 + all-trans-8'-apo-beta-Carotenal <-> all-trans-Retinal + (2E,4E,6E)-2,6-Dimethylocta-2,4,6-trienedial
- O2 + 8'-apo-beta-Carotenol <-> all-trans-Retinal + apo-8',15'-apo-Carotenedial
- O2 + (3R)-3-Hydroxy-8'-apo-beta-carotenal <-> apo-8',15'-apo-Carotenedial + (3R)-3-Hydroxyretinal
- O2 + (3R)-3-Hydroxy-8'-apo-beta-carotenol <-> apo-8',15'-apo-Carotenedial + (3R)-3-Hydroxyretinal
- O2 + (3R)-3-Hydroxy-12'-apo-beta-carotenal <-> (3R)-3-Hydroxyretinal + apo-12',15'-apo-Carotenedial